Organism: Homo sapiens

Regulation collected from pathway and interaction resources:
TBK1 (Serine/threonine-protein kinase TBK1) activates [this gene product] [BioGRID, HINT, HPRD, InnateDB, IntAct, KEGG, KEGG-MEDICUS, Lit-BM-17, PhosphoSite, REACH, RLIMS-P, SIGNOR, SPIKE, Sparser, dbPTM, iPTMnet; PMID 27538435, 18307994, 20174559, 21903422, 25803835, 25923723, 26365381, 27035970, 27086836, 27620379, 32707033, 23414517, 21617041, 21862579, 22364875, 22518139, 23178947, 23794264, 25026213, 26101267, 26266977, 26376340, 27247382, 27906974, 29246869, 29282133, 29462587, 29594070, 29755463, 29867991, 29971063, 30223576, 30294276, 31295455, 32046060, 32442087, 32962465, 33438778, 33544154, 34099552]
PLK1 (Serine/threonine-protein kinase PLK1) activates [this gene product] [HPRD, PhosphoSite, REACH, RLIMS-P, Reactome, SIGNOR, Sparser, iPTMnet; PMID 21617041, 21862579, 22365832, 26266977, 26365381, 26376340, 27035970, 27247382, 34099552, 25923723, 29867991]
CRBN+CUL4A+DDB1+RBX1 complex activates [this gene product] [SIGNOR; PMID 32014991]
DCAF4 (DDB1- and CUL4-associated factor 4) activates [this gene product] [SIGNOR; PMID 32014991]
HACE1 (E3 ubiquitin-protein ligase HACE1) inhibits [this gene product] [IntAct, Lit-BM-17, SIGNOR; PMID 25026213]
IKBKB (Inhibitor of nuclear factor kappa-B kinase subunit beta) acts on [this gene product] [PhosphoSite, REACH, Sparser, iPTMnet; PMID 21862579]
MYC (Myc proto-oncogene protein) inhibits [this gene product] [SPIKE; PMID 17093053]
Signalling regulators without a cited paper, each activates [this gene product]: ENOPH1, L1CAM, SEMA3A, SEMA7A [KEGG]; HIPK4 [PhosphoNetworks, Wang]
NFKB1 complex induces transcription of [this gene product] [ExTRI, TRRUST; PMID 19340308, 23811275]
NFKB1+NFKB2 complex induces transcription of [this gene product] [ExTRI, TRRUST; PMID 19340308, 23811275]
NFKB1+REL complex induces transcription of [this gene product] [ExTRI, TRRUST; PMID 19340308, 23811275]
NFKB1+RELA complex induces transcription of [this gene product] [ExTRI, TRRUST; PMID 19340308, 23811275]
NFKB1+RELB complex induces transcription of [this gene product] [ExTRI, TRRUST; PMID 19340308, 23811275]
NFKB2 complex induces transcription of [this gene product] [ExTRI, TRRUST; PMID 19340308, 23811275]
NFKB2+REL complex induces transcription of [this gene product] [ExTRI, TRRUST; PMID 19340308, 23811275]
NFKB2+RELA complex induces transcription of [this gene product] [ExTRI, TRRUST; PMID 19340308, 23811275]
NFKB2+RELB complex induces transcription of [this gene product] [ExTRI, TRRUST; PMID 19340308, 23811275]
REL complex induces transcription of [this gene product] [ExTRI, TRRUST; PMID 19340308, 23811275]
RELA complex induces transcription of [this gene product] [ExTRI, TRRUST; PMID 19340308, 23811275]
RELA+RELB complex induces transcription of [this gene product] [ExTRI, TRRUST; PMID 19340308, 23811275]
RELB complex induces transcription of [this gene product] [ExTRI, TRRUST; PMID 19340308, 23811275]
REL+RELA complex induces transcription of [this gene product] [ExTRI, TRRUST; PMID 19340308, 23811275]
REL+RELB complex induces transcription of [this gene product] [ExTRI, TRRUST; PMID 19340308, 23811275]
FOXP3 (Forkhead box protein P3) regulates transcription of [this gene product] [HTRIdb; PMID 20554955]
IRF1 (Interferon regulatory factor 1) induces transcription of [this gene product] [ExTRI, ORegAnno, DoRothEA confidence D; PMID 23811275]
NFKB1 (Nuclear factor NF-kappa-B p105 subunit) induces transcription of [this gene product] [ENCODE-distal, TRRUST, DoRothEA confidence D; PMID 19340308]
RELA (Transcription factor p65) induces transcription of [this gene product] [HOCOMOCO, JASPAR, TRRUST, DoRothEA confidence A; PMID 19340308]
Phosphorylation at Ser177 by TBK1 [HPRD, PhosphoSite, REACH, RLIMS-P, SIGNOR, Sparser, dbPTM; PMID 21617041, 21862579, 22364875, 22518139, 23178947, 23794264, 25026213, 25923723, 26101267, 26266977, 26365381, 26376340, 27086836, 27247382, 27538435, 27906974, 29282133, 29462587, 29594070, 29755463, 29971063, 30223576, 31295455, 32046060, 32442087, 32962465, 33438778, 34099552]; PLK1 [HPRD, PhosphoSite, REACH, RLIMS-P, Reactome, SIGNOR, Sparser; PMID 22365832, 25923723, 29867991]
Phosphorylation at Ser473 by TBK1 [PhosphoSite, REACH, RLIMS-P, SIGNOR, Sparser; PMID 26365381, 27035970, 27086836, 29246869, 29282133, 29462587, 29594070, 29755463, 29867991, 29971063, 30294276, 32442087, 33544154]
Polyubiquitination at Lys501 by CUL4A [SIGNOR; PMID 32014991]; CRBN [SIGNOR; PMID 32014991]; RBX1 [SIGNOR; PMID 32014991]; DDB1 [SIGNOR; PMID 32014991]
Phosphorylation at Ser513 by TBK1 [PhosphoSite, REACH, SIGNOR, Sparser; PMID 21862579, 26365381, 27086836, 29246869, 29462587, 29594070, 29867991, 29971063, 33544154]; IKBKB [PhosphoSite, REACH, Sparser; PMID 21862579]
Binding partners, no direction known: AIMP1 [HINT, HuRI; PMID 33961781]; ATG5 [HINT, SPIKE; PMID 27879200, 29133525, 17353931]; CDC23 [HINT, IntAct; PMID 25910212, 21516116, 25416956]; DAZAP2 [HuRI, IntAct; PMID 25416956, 32296183]; GABARAP [ELM, HINT, KEGG; PMID 21617041, 23805866, 37219487]; GABARAPL1 [ELM, HINT, Lit-BM-17; PMID 21617041, 23805866, 37219487]; GABARAPL2 [ELM, HINT; PMID 21617041, 23805866, 37219487]; HTT [HINT, HPRD, IntAct, Lit-BM-17, SPIKE; PMID 11137014, 9700202, 17500595, 23275563, 32814053, 16713569]; MAP1LC3A [ELM, HINT, Lit-BM-17; PMID 21617041, 23805866, 25026213, 37219487]; MAP1LC3B [ELM, HINT, Lit-BM-17; PMID 21617041, 23805866, 25026213]; MYO6 [HINT, Lit-BM-17; PMID 15837803, 19805065, 26451915, 26971995, 31371777, 20161783]; [this gene product] [HINT, HuRI, IntAct, Lit-BM-17; PMID 24983867, 25910212, 26871637, 27552911, 27620379, 29394115, 23414517, 25416956, 32296183, 20161783]; RAB11A [BioGRID, HINT, Lit-BM-17; PMID 16905101, 17626244, 24056041]; RAB11B [HPRD, Lit-BM-17; PMID 11495908, 24056041]; RAB8A [HINT, HPRD, IntAct, Lit-BM-17, SPIKE; PMID 11137014, 20388642, 22854040, 23357852, 20085643, 20161783, 20634958, 16189514]; RBM12 [HINT, HuRI, IntAct; PMID 25910212, 33961781, 32296183]; RNF11 [HPRD, SPIKE; PMID 15231748, 16189514]; TBC1D15 [HuRI, IntAct; PMID 25416956, 32296183, 32814053]; TBC1D17 [HINT, HPRD, IntAct, Lit-BM-17, SPIKE; PMID 22854040, 16189514]; TNIP1 [HINT, HuRI, IntAct, Lit-BM-17; PMID 25910212, 26871637, 30561431, 33961781, 21516116, 21988832, 23414517, 25416956, 31515488, 32296183]; UBC [HINT, InnateDB, KEGG, Lit-BM-17; PMID 17702576, 18212736, 19285159, 21408173, 21617041, 21862579, 23178947, 25969509, 26365381, 26451915, 27035970, 27552911, 28190767, 28319114, 29133525, 29394115, 31155706, 23414517]; WASHC3 [HINT, HuRI, IntAct; PMID 25910212, 26871637, 16189514, 21516116, 25416956, 31515488, 32296183]; YWHAG [HINT, InnateDB; PMID 21903422, 36931259]; YWHAH [HINT, InnateDB; PMID 21903422, 36931259]; ZMAT2 [HINT, IntAct; PMID 20195357, 32814053]; ZNF426 [HuRI, IntAct; PMID 23414517, 32296183]; ZNF670 [HuRI, IntAct; PMID 25416956, 32296183]

Intercellular roles and location: intracellular
NetPath pathways: Thymic stromal lymphopoietin (TSLP)

Target: OPTN
Identifier: Q96CV9
Protein name: Optineurin